MNXR143004: Exchange reaction for guar gum-deoxyxholic acid complex

Reaction: Guar gum-deoxyxholic acid complex [side 1] = Guar gum-deoxyxholic acid complex [side 2]
Mass and charge balanced. Transport between compartments.
Compounds:
- Guar gum-deoxyxholic acid complex (MNXM164825; biggM:gumdchac)

The same reaction in each source database:
- BiGG EX_gumdchac_e (Exchange reaction for guar gum-deoxyxholic acid complex): Guar gum-deoxyxholic acid complex [model boundary] = Guar gum-deoxyxholic acid complex [extracellular]
